D-glyceraldehyde + NADH + H(+) = glycerol + NAD(+)
Rhea reaction RHEA:30027

Left side:
- D-glyceraldehyde: CHEBI:17378; formula C3H6O3, charge 0; SMILES O=C[C@H](O)CO
- NADH [NADH(2−)]: CHEBI:57945; formula C21H27N7O14P2, charge -2; SMILES NC(=O)C1=CN([C@@H]2O[C@H](COP(=O)([O-])OP(=O)([O-])OC[C@H]3O[C@@H](n4cnc5c(N)ncnc54)[C@H](O)[C@@H]3O)[C@@H](O)[C@H]2O)C=CC1
- H(+) [hydron]: CHEBI:15378; formula H, charge 1; SMILES [H+]
Right side:
- glycerol: CHEBI:17754; formula C3H8O3, charge 0; SMILES OCC(O)CO
- NAD(+) [NAD(1−)]: CHEBI:57540; formula C21H26N7O14P2, charge -1; SMILES NC(=O)c1ccc[n+]([C@@H]2O[C@H](COP(=O)([O-])OP(=O)([O-])OC[C@H]3O[C@@H](n4cnc5c(N)ncnc54)[C@H](O)[C@@H]3O)[C@@H](O)[C@H]2O)c1
Reaction SMILES (left to right): [H]C(=O)[C@H](O)CO.NC(=O)C1=CN([C@@H]2O[C@H](COP(=O)([O-])OP(=O)([O-])OC[C@H]3O[C@@H](N4C=NC5=C4N=CN=C5N)[C@H](O)[C@@H]3O)[C@@H](O)[C@H]2O)C=CC1.[H+]>>OCC(O)CO.NC(=O)C1=CC=C[N+]([C@@H]2O[C@H](COP(=O)([O-])OP(=O)([O-])OC[C@H]3O[C@@H](N4C=NC5=C4N=CN=C5N)[C@H](O)[C@@H]3O)[C@@H](O)[C@H]2O)=C1
Status: approved, chemically balanced.
Gene Ontology function: GO:0004022 alcohol dehydrogenase (NAD+) activity
Cross-references: MetaCyc RXN-11709; KEGG R01036
Specific form of: a primary alcohol + NAD(+) = an aldehyde + NADH + H(+) (RHEA:10736)

Literature: PMID:20729354
